Equation: (S)-2,3-epoxysqualene = taraxerol
Left side:
- (S)-2,3-epoxysqualene: CHEBI:15441; formula C30H50O, charge 0; SMILES CC(C)=CCC/C(C)=C/CC/C(C)=C/CC/C=C(\C)CC/C=C(\C)CC[C@@H]1OC1(C)C
Right side:
- taraxerol: CHEBI:9402; formula C30H50O, charge 0; SMILES CC1(C)CC[C@]2(C)CC=C3[C@]4(C)CC[C@H]5C(C)(C)[C@@H](O)CC[C@]5(C)[C@H]4CC[C@@]3(C)[C@@H]2C1
Reaction SMILES (left to right): CC(C)=CCC/C(C)=C/CC/C(C)=C/CC/C=C(\C)CC/C=C(\C)CC[C@@H]1OC1(C)C>>[H][C@]12CC[C@]3(C)C(=CC[C@@]4(C)CCC(C)(C)C[C@]43[H])[C@]1(C)CC[C@@]1([H])C(C)(C)[C@@H](O)CC[C@]21C
Status: approved, chemically balanced.

Enzymes curated in Swiss-Prot (2 proteins, 2 organisms):
- Kalanchoe daigremontiana (Devil's backbone) (Bryophyllum daigremontianum): (E2IUA6; experimental; PMID:20610397)
- Rhizophora stylosa (Bakau) (Red mangrove): M2 (A8C981; physiological direction left-to-right; experimental; PMID:17803686)

Literature: PMID:17803686, PMID:20610397

Enzyme classification: EC 5.4.99.35, taraxerol synthase
Cross-references: MetaCyc RXN-9916; KEGG R09476
Rhea entry RHEA:30431.
